VANGL1 (vang-like 1 (van gogh, Drosophila))
Signalling relations curated in SPIKE. Organism: Homo sapiens.

Member of: VANGL (family)
Interacts with: DVL1 (IP) [PMID 15456783, 16204073]; DVL2 (IP) [PMID 15456783]; BAG6 (Y2H) [PMID 16169070]; CD82 (Y2H) [PMID 15205336, 17145710]; DVL3 (IP) [PMID 15456783]